Lipoprotein biosynthesis (signal peptide cleavage) in Anaeromyxobacter sp. (strain Fw109-5)

Class: Protein modification

Member: Lipoprotein signal peptidase, gene lspA (Anae109_0014), UniProt A7H688, EC 3.4.23.36
  Release of signal peptides from bacterial membrane prolipoproteins. Hydrolyzes -Xaa-Yaa-Zaa-|-(S,diacylglyceryl)Cys-, in which Xaa is hydrophobic (preferably Leu), and Yaa (Ala or Ser) and Zaa (Gly or Ala) have small, neutral side chains.
  Location: Cell inner membrane; Multi-pass membrane protein
  Function: This protein specifically catalyzes the removal of signal peptides from prolipoproteins.
  Evidence for the pathway: by sequence model
